Organism: Pseudomonas aeruginosa PAO1
Location: Cell inner membrane; Multi-pass membrane protein
General function: Involved in transporter activity
Specific function: May act as a nitrite transporter

## Metabolites
Hydrogen ion; Nitrite

## Gene Ontology
Component: cell part; membrane
Function: transporter activity
Process: establishment of localization; transport

Protein: Probable nitrite transporter (nirC, PA0517)